EC 2.7.11.19: phosphorylase kinase (BRENDA) (part 6 of 6)

Camus, S.; Quevedo, C.; Menendez, S.; Paramonov, I.; Stouten, P.F.; Janssen, R.A.; Rueb, S.; He, S.; Snaar-Jagalska, B.E.; Laricchia-Robbio, L.; Izpisua Belmonte, J.C. Identification of phosphorylase kinase as a novel therapeutic target through high-throughput screening for anti-angiogenesis compounds in zebrafish (2012), Oncogene, 31, 4333-4342.
Organisms: Danio rerio, Homo sapiens
Function: malfunction (PhKG1 knockdown reduces human umbilical vein endothelial cell tube formation and migration) [Homo sapiens]; malfunction (PhKG1a knockdown inhibits angiogenic intersegmental vessels formation) [Danio rerio]; physiological function (phosphorylase kinase subunit G1 (PhKG1) is implicated in angiogenesis) [Homo sapiens, Danio rerio]
Expression: up-regulated (PhKG1 is upregulated in human tumor samples from a range of tumor types. PhKG1 mRNA levels are elevated by more than 2fold in the majority of human tumors tested, no upregulation of PhKG1 is detected in prostate cancer) [Homo sapiens, Danio rerio]
Names used: PhKG1 (phosphorylase kinase subunit G1) [Homo sapiens, Danio rerio]

Liu, W.; Nadeau, O.W.; Sage, J.; Carlson, G.M. Physicochemical changes in phosphorylase kinase induced by its cationic activator Mg2+ (2013), Protein Sci., 22, 444-454.
Organisms: Oryctolagus cuniculus
Metals and ions: Mg2+ (activator, changes in the physicochemical properties of the enzyme induced by Mg2+ under nonactivating (pH 6.8) and activating (pH 8.2) conditions are investigated by circular dichroism spectroscopy, zeta potential analyses, dynamic light scattering, second derivative UV absorption, negative stain electron microscopy, and differential chemical crosslinking. The effects of the activator Mg2+ on some of the properties of the enzyme measured by these techniques are quite different at the two pH values.)
Source tissue: psoas
Names used: PhK

Hayes, J.; Skamnaki, V.; Archontis, G.; Lamprakis, C.; Sarrou, J.; Bischler, N.; Skaltsounis, A.; Zographos, S.; Oikonomakos, N. Kinetics, in silico docking, molecular dynamics, and MM-GBSA binding studies on prototype indirubins, KT5720, and staurosporine as phosphorylase kinase ATP-binding site inhibitors: The role of water molecules examined (2011), Proteins, 79, 703-719.
Organisms: Oryctolagus cuniculus
Substrates and products: 2 ATP + glycogen phosphorylase b -> 2 ADP + glycogen phosphorylase a
Inhibitors (-): indirubin (phosphorylase kinase ATP-binding site inhibitor); indirubin-3'-oxime (phosphorylase kinase ATP-binding site inhibitor); KT5720 (phosphorylase kinase ATP-binding site inhibitor); staurosporine (phosphorylase kinase ATP-binding site inhibitor)
Ki: 0.00000037 mM for KT5720 (30°C, pH 8.2); 0.0000184 mM for staurosporine (30°C, pH 8.2)
IC50: 0.00000037 mM for staurosporine (30°C, pH 8.2); 0.0000184 mM for KT5720 (30°C, pH 8.2); 0.000144 mM for indirubin-3'-oxime (30°C, pH 8.2); 0.05 mM for indirubin (30°C, pH 8.2)
pH optimum: 8.2 (assay at)
Temperature optimum: 30 °C (assay at)
Cloning: expressed as a N-terminal GST fusion, expressed in B834 (DE3)pLyS cells at 18°C

Rimmer, M.A.; Artigues, A.; Nadeau, O.W.; Villar, M.T.; Vasquez-Montes, V.; Carlson, G.M. Mass spectrometric analysis of surface-exposed regions in the hexadecameric phosphorylase kinase complex (2015), Biochemistry, 54, 6887-6895.
Organisms: Oryctolagus cuniculus, Oryctolagus cuniculus New Zealand White
Protein: PHKA1 (P18688), PHKB (P12798) (subunits alpha and beta) [Oryctolagus cuniculus, Oryctolagus cuniculus New Zealand White]
Natural substrates and products: the alpha, beta, and delta subunits are regulatory, inhibiting the kinase activity of the catalytic gamma subunit until beta and then alpha are phosphorylated by protein kinase A which releases the inhibition and allows gamma to phosphorylate glycogen phosphorylase in a Ca2+-dependent reaction. The delta subunit is an intrinsic calmodulin molecule, which accounts for the Ca2+ sensitivity of the enzyme [Oryctolagus cuniculus, Oryctolagus cuniculus New Zealand White]
Metals and ions: Ca2+ (dependent on) [Oryctolagus cuniculus]; Mg2+ (required) [Oryctolagus cuniculus]
Activators (+): Calmodulin (required) [Oryctolagus cuniculus]
Inhibitors (-): loss of activity through proteolysis only by ficin digestion [Oryctolagus cuniculus]
Source tissue: psoas [Oryctolagus cuniculus]
Post-translational modification: loss of activity through proteolysis only by ficin digestion [Oryctolagus cuniculus]; phosphoprotein (when PhK is phosphorylated, the alpha subunit is cleaved in the same loop regions (656-748 and 967-1015). A new region (627-662) proximal to the former loop is observed. Additionally, two new regions near the C-terminus of alpha appear, as well as a peptide corresponding to residues 1103-1113 and one of residues 1217-1224. Cys1234 is modified only in the phosphorylated complex. The entire C-terminus from residues 1217 to 1237 may be more exposed in the activated conformer) [Oryctolagus cuniculus]
Subunits: hexadecamer ((alphabetagammadelta)4 , 4 x 138400, alpha-subunit, + 4 * 125200, beta-subunit, + 4 * 44700, gamma-subunit, + 4 * 16700, delta-subunit, about, mass spectrometry) [Oryctolagus cuniculus]; mass spectrometric analysis of surface-exposed regions in the hexadecameric phosphorylase kinase complex, overview. Phosphorylase kinase is a 1.3 MDa (alphabetagammadelta)4 enzyme complex, in which alphabetagammadelta protomers associate in D2 symmetry to form two large octameric lobes that are interconnected by four bridges. The alpha, beta, and delta subunits are regulatory, inhibiting the kinase activity of the catalytic gamma subunit until beta and then alpha are phosphorylated by protein kinase A which releases the inhibition and allows gamma to phosphorylate glycogen phosphorylase in a Ca2+-dependent reaction. The delta subunit is an intrinsic calmodulin molecule, which accounts for the Ca2+ sensitivity of the enzyme. Enzyme structure analysis by mass spectrometry, small-angle X-ray scattering, and transmission electron microscopy [Oryctolagus cuniculus]
Molecular weight: 16700 Da [Oryctolagus cuniculus]; 44700 Da [Oryctolagus cuniculus]; 125200 Da [Oryctolagus cuniculus]
pH optimum: 8.2 (assay at) [Oryctolagus cuniculus]
Temperature optimum: 25 °C (assay at) [Oryctolagus cuniculus]
Names used: PhK [Oryctolagus cuniculus]

Herrera, J.E.; Thompson, J.A.; Rimmer, M.A.; Nadeau, O.W.; Carlson, G.M. Activation of phosphorylase kinase by physiological temperature (2015), Biochemistry, 54, 7524-7530.
Organisms: Oryctolagus cuniculus, Oryctolagus cuniculus New Zealand White
Protein: PHKA1 (P18688), PHKB (P12798) (subunits a and b) [Oryctolagus cuniculus, Oryctolagus cuniculus New Zealand White]
Natural substrates and products: 2 ATP + phosphorylase b -> 2 ADP + phosphorylase a [Oryctolagus cuniculus, Oryctolagus cuniculus New Zealand White]
Cofactors: ATP [Oryctolagus cuniculus]
Metals and ions: Ca2+ (required) [Oryctolagus cuniculus]; Mg2+ (required) [Oryctolagus cuniculus]
Activators (+): activation of phosphorylase kinase by physiological temperature [Oryctolagus cuniculus]
KM: the rate of product formation by the basal activity of PhK is not linear [Oryctolagus cuniculus]
Specific activity: 0.05 µmol/min/mg (nonphosphorylated enzyme PhK, pH 6.8, 30°C) [Oryctolagus cuniculus]; 0.67 µmol/min/mg (nonphosphorylated enzyme PhK, pH 6.8, 40°C) [Oryctolagus cuniculus]; 1.3 µmol/min/mg (phosphorylated enzyme PhK, pH 6.8, 30°C) [Oryctolagus cuniculus]; 2.5 µmol/min/mg (nonphosphorylated enzyme PhK, pH 8.2, 30°C) [Oryctolagus cuniculus]; 3.09 µmol/min/mg (phosphorylated enzyme PhK, pH 6.8, 40°C) [Oryctolagus cuniculus]; 3.1 µmol/min/mg (phosphorylated enzyme PhK, pH 8.2, 30°C) [Oryctolagus cuniculus]; 6.7 µmol/min/mg (nonphosphorylated enzyme PhK, pH 8.2, 40°C) [Oryctolagus cuniculus]; 7.4 µmol/min/mg (phosphorylated enzyme PhK, pH 8.2, 40°C) [Oryctolagus cuniculus]
Source tissue: skeletal muscle [Oryctolagus cuniculus]
Post-translational modification: phosphoprotein (the phoshorylase kinase i phosphorylated and activated) [Oryctolagus cuniculus]
pH optimum: 6.8 (assay at) [Oryctolagus cuniculus]
Temperature optimum: 40 °C (activation of phosphorylase kinase by physiological temperature) [Oryctolagus cuniculus]
Temperature range: 40 °C (the activity at pH 6.8 of nonphosphorylated PhK predictably increases, but between 30°C and 40°C, there is a dramatic jump in activity, resulting in the nonactivated enzyme having a far greater activity at body temperature than was previously realized. Both stimulation (by ADP and phosphorylation) and inhibition (by phosphate) were considerably less pronounced at 40°C than at 30°C. The probable underlying mechanism for the dramatic increase in PhK's activity between 30°C and 40°C is an abrupt change in the conformations of the regulatory beta and catalytic gamma subunits between these two temperatures. Activity profiles, overview) [Oryctolagus cuniculus]
Names used: PhK [Oryctolagus cuniculus]

Eronina, T.B.; Chebotareva, N.A.; Sluchanko, N.N.; Mikhaylova, V.V.; Makeeva, V.F.; Roman, S.G.; Kleymenov, S.Y.; Kurganov, B.I. Dual effect of arginine on aggregation of phosphorylase kinase (2014), Int. J. Biol. Macromol., 68, 225-232.
Organisms: Oryctolagus cuniculus
Protein: PHKA1 (P18688), PHKB (P12798) (subunits a and b)
Natural substrates and products: 2 ATP + glycogen phosphorylase b -> 2 ADP + glycogen phosphorylase a
Metals and ions: Ca2+ (dependent on); Mg2+ (required); Ca2+ and Mg2+ induce self-aggregation of PhK at 37°C
Function: physiological function (the enzyme is a Ca2+-dependent regulatory enzymethat catalyzes phosphorylation and activation of glycogen phosphorylase b)
Source tissue: skeletal muscle
Subunits: hexadecamer ((alphabetagammadelta)4); Ca2+and Mg2+ions induce the self-association of PhK. Effects of arginine on protein-protein interactions in the enzyme polymer: arginine induces aggregation of Ca2+-free enzyme PhK. But when studying Ca2+, Mg2+-induced aggregation of PhK at 37°C, the protective effect of arginine is demon-strated, disruption of PhK hexadecameric structure occurs under the action of arginine. Although HspB6 and HspB5 suppress aggregation of PhK they do not block the disruption effect of arginine with respect to both forms of PhK (Ca2+-free and Ca2+, Mg2+-bound conformers). Aggregation of PhK induced by 0.5 M Arg is significantly suppressed in the presence of 1 M trimethylamine N-oxide dihydrate (TMAO)
pH optimum: 6.8 (assay at)
Temperature optimum: 25-37 °C (assay at)
Names used: PhK

Miyagawa, D.; Makino, Y.; Sato, M. Sensitive, nonradioactive assay of phosphorylase kinase through measurement of enhanced phosphorylase activity towards fluorogenic dextrin (2016), J. Biochem., 159, 239-246.
Organisms: Oryctolagus cuniculus
Protein: PHKA1 (P18688), PHKB (P12798) (subunits a and b)
Natural substrates and products: 2 ATP + glycogen phosphorylase b -> 2 ADP + glycogen phosphorylase a
Substrates and products: 2 ATP + glycogen phosphorylase b -> 2 ADP + glycogen phosphorylase a (rabbit muscle GP); development of a highly sensitive and nonradioactive assay for phosphorylase kinase activity by measuring the enhanced glycogen phosphorylase activity towards a pyridylaminated maltohexaose, method evaluation, phosphate quantification by the FiskeSubbarow method, overview
Cofactors: ATP
Metals and ions: Ca2+ (required); Mg2+ (required)
Activators (+): glycogen (significantly stimulates the enzyme PhK. GPb molecules located on the glycogen surface might serve as good connecting molecules between PhK and glycogen and, consequently, promote indirect binding of PhK to the glycogen surface. Under conditions of high ionic strength and high ATP concentration in the body, direct binding of PhK to glycogen is reported to be very weak. The ternary PhK-GPbn-glycogen complex produces active GPa very efficiently compared with PhK, either alone or in the binary complex, i.e. the PhK-GPb complex. The effect is inhibited by gamma-cyclodextrin)
Inhibitors (-): ATP (enzyme PhK shows substrate inhibition at high ATP concentration above 3 mM); EDTA (complete inhibition at 50 mM)
Function: metabolism (the enzyme plays a key role in the cascade system for regulating glycogen metabolism); physiological function (glycogen phosphorylase, EC 2.4.1.1, exists in two interconvertible forms, GPa (phosphorylated form, high activity) and GPb (nonphosphorylated form, low activity). Phosphorylase kinase catalyses the phosphorylation of GPb and plays a key role in the cascade system for regulating glycogen metabolism)
Source tissue: skeletal muscle
pH optimum: 8.2 (assay at)
Temperature optimum: 37 °C (assay at)
Names used: PhK

Begum, J.; Skamnaki, V.T.; Moffatt, C.; Bischler, N.; Sarrou, J.; Skaltsounis, A.L.; Leonidas, D.D.; Oikonomakos, N.G.; Hayes, J.M. An evaluation of indirubin analogues as phosphorylase kinase inhibitors (2015), J. Mol. Graph. Model., 61, 231-242.
Organisms: Oryctolagus cuniculus, Oryctolagus cuniculus New Zealand White
Natural substrates and products: 2 ATP + glycogen phosphorylase b -> 2 ADP + glycogen phosphorylase a [Oryctolagus cuniculus, Oryctolagus cuniculus New Zealand White]
Cofactors: ATP [Oryctolagus cuniculus]
Metals and ions: Ca2+ (required) [Oryctolagus cuniculus]; Mg2+ (required) [Oryctolagus cuniculus]
Inhibitors (-): 6'-bromoindirubin-3'-oxime [Oryctolagus cuniculus]; 6,5-dichloroindirubin [Oryctolagus cuniculus]; 6,5-dichloroindirubin-3'-acetoxime [Oryctolagus cuniculus]; 6,5-dichloroindirubin-3'-oxime [Oryctolagus cuniculus]; 6,6'-dibromoindirubin-3'-oxime [Oryctolagus cuniculus]; 6-bromo-5-methylindirubin [Oryctolagus cuniculus]; 6-bromo-5-methylindirubin-3'-acetoxime [Oryctolagus cuniculus]; 6-bromo-5-nitroindirubin [Oryctolagus cuniculus]; 6-bromo-5-nitroindirubin-3'-acetoxime [Oryctolagus cuniculus]; 6-bromo-5-nitroindirubin-3'-oxime [Oryctolagus cuniculus]; 6-bromo-N-methylindirubin [Oryctolagus cuniculus]; 6-bromo-N-methylindirubin-3'-acetoxime [Oryctolagus cuniculus]; 6-bromoindirubin [Oryctolagus cuniculus]; 6-bromoindirubin-3'-acetoxime [Oryctolagus cuniculus]; 6-bromoindirubin-3'-oxime [Oryctolagus cuniculus]; 6-chloroindirubin [Oryctolagus cuniculus]; 6-chloroindirubin-3'-oxime [Oryctolagus cuniculus]; 6-fluoroindirubin [Oryctolagus cuniculus]; 6-fluoroindirubin-3'-oxime [Oryctolagus cuniculus]; 6-iodoindirubin-3'-oxime [Oryctolagus cuniculus]; 6-methoxindirubin-3'-acetoxime [Oryctolagus cuniculus]; 6-methoxindirubin-3'-oxime [Oryctolagus cuniculus]; 6-vinylindirubin [Oryctolagus cuniculus]; 6-vinylindirubin-3'-acetoxime [Oryctolagus cuniculus]; 6-vinylindirubin-3'-oxime [Oryctolagus cuniculus]; 7-bromo-N-methylindirubin [Oryctolagus cuniculus]; 7-bromo-N-methylindirubin-3'-acetoxime [Oryctolagus cuniculus]; 7-bromo-N-methylindirubin-3'-methoxime [Oryctolagus cuniculus]; 7-bromo-N-methylindirubin-3'-oxime [Oryctolagus cuniculus]; 7-bromoindirubin [Oryctolagus cuniculus]; 7-bromoindirubin-3'-acetoxime [Oryctolagus cuniculus]; 7-bromoindirubin-3'-methoxime [Oryctolagus cuniculus]; 7-bromoindirubin-3'-oxime [Oryctolagus cuniculus]; 7-carboxylindirubin [Oryctolagus cuniculus]; indirubin [Oryctolagus cuniculus]; indirubin 3'-oxime [Oryctolagus cuniculus]; indirubin-3'-acetoxime [Oryctolagus cuniculus]; indirubin-3'-methoxime [Oryctolagus cuniculus]; evaluation of indirubin analogues as phosphorylase kinase inhibitors, structure-activity relationship analysis, docking, overview. The inhibitory effects arises from binding at the kinase domain, i.e. gamma-subunit [Oryctolagus cuniculus]
IC50: 0.00017 mM for indirubin-3'-acetoxime (pH not specified in the publication, 30°C) [Oryctolagus cuniculus]; 0.0002 mM for 6,5-dichloroindirubin-3'-oxime (pH not specified in the publication, 30°C) [Oryctolagus cuniculus]; 0.00021 mM for indirubin 3'-oxime (pH not spefified in the publication, 30°C) [Oryctolagus cuniculus]; 0.00022 mM for 6-fluoroindirubin-3'-oxime (pH not specified in the publication, 30°C) [Oryctolagus cuniculus]; 0.00023 mM for 6-chloroindirubin-3'-oxime (pH not specified in the publication, 30°C) [Oryctolagus cuniculus]; 0.00029 mM for 6'-bromoindirubin-3'-oxime (pH not specified in the publication, 30°C) [Oryctolagus cuniculus]; 0.00033 mM for 6-bromoindirubin-3'-acetoxime (pH not specified in the publication, 30°C) [Oryctolagus cuniculus]; 0.00033 mM for 6-iodoindirubin-3'-oxime (pH not specified in the publication, 30°C) [Oryctolagus cuniculus]; 0.00034 mM for 6-bromoindirubin-3'-oxime (pH not specified in the publication, 30°C) [Oryctolagus cuniculus]; 0.00034 mM for indirubin-3'-methoxime (pH not specified in the publication, 30°C) [Oryctolagus cuniculus]; 0.00036 mM for 6-bromo-5-methylindirubin-3'-acetoxime (pH not specified in the publication, 30°C) [Oryctolagus cuniculus]; 0.00054 mM for 6-vinylindirubin-3'-acetoxime (pH not specified in the publication, 30°C) [Oryctolagus cuniculus]; 0.00055 mM for 6-vinylindirubin-3'-oxime (pH not specified in the publication, 30°C) [Oryctolagus cuniculus]; 0.0007 mM for 6-methoxindirubin-3'-oxime (pH not specified in the publication, 30°C) [Oryctolagus cuniculus]; 0.00082 mM for 6,5-dichloroindirubin-3'-acetoxime (pH not specified in the publication, 30°C) [Oryctolagus cuniculus]; 0.001 mM for 6-bromo-5-nitroindirubin-3'-oxime (pH not specified in the publication, 30°C) [Oryctolagus cuniculus]; 0.00113 mM for 6-methoxindirubin-3'-acetoxime (pH not specified in the publication, 30°C) [Oryctolagus cuniculus]; 0.0012 mM for 6-bromo-5-nitroindirubin-3'-acetoxime (pH not specified in the publication, 30°C) [Oryctolagus cuniculus]; 0.0018 mM for 7-bromoindirubin-3'-oxime (pH not specified in the publication, 30°C) [Oryctolagus cuniculus]; 0.00233 mM for 6,6'-dibromoindirubin-3'-oxime (pH not specified in the publication, 30°C) [Oryctolagus cuniculus]; 0.01 mM for 7-bromoindirubin-3'-acetoxime (pH not specified in the publication, 30°C) [Oryctolagus cuniculus]; 0.05 mM for 6-bromo-5-methylindirubin (pH not specified in the publication, 30°C) [Oryctolagus cuniculus]; 0.05 mM for 6-bromo-5-nitroindirubin (pH not specified in the publication, 30°C) [Oryctolagus cuniculus]; 0.05 mM for 6-bromo-N-methylindirubin (pH not specified in the publication, 30°C) [Oryctolagus cuniculus]; 0.05 mM for 6-bromo-N-methylindirubin-3'-acetoxime (pH not specified in the publication, 30°C) [Oryctolagus cuniculus]; 0.05 mM for 6-bromoindirubin (pH not specified in the publication, 30°C) [Oryctolagus cuniculus]; 0.05 mM for 6-chloroindirubin (pH not specified in the publication, 30°C) [Oryctolagus cuniculus]; 0.05 mM for 6-fluoroindirubin (pH not specified in the publication, 30°C) [Oryctolagus cuniculus]; 0.05 mM for 6-vinylindirubin (pH not specified in the publication, 30°C) [Oryctolagus cuniculus]; 0.05 mM for 6,5-dichloroindirubin (pH not specified in the publication, 30°C) [Oryctolagus cuniculus]; 0.05 mM for 7-bromo-N-methylindirubin (pH not specified in the publication, 30°C) [Oryctolagus cuniculus]; 0.05 mM for 7-bromo-N-methylindirubin-3'-acetoxime (pH not specified in the publication, 30°C) [Oryctolagus cuniculus]; 0.05 mM for 7-bromo-N-methylindirubin-3'-methoxime (pH not specified in the publication, 30°C) [Oryctolagus cuniculus]; 0.05 mM for 7-bromo-N-methylindirubin-3'-oxime (pH not specified in the publication, 30°C) [Oryctolagus cuniculus]; 0.05 mM for 7-bromoindirubin (pH not specified in the publication, 30°C) [Oryctolagus cuniculus]; 0.05 mM for 7-bromoindirubin-3'-methoxime (pH not specified in the publication, 30°C) [Oryctolagus cuniculus]; 0.05 mM for 7-carboxylindirubin (pH not specified in the publication, 30°C) [Oryctolagus cuniculus]
IC50: 0.05 mM for indirubin (pH not spefified in the publication, 30°C) [Oryctolagus cuniculus]
Source tissue: skeletal muscle [Oryctolagus cuniculus]
Temperature optimum: 30 °C (assay at) [Oryctolagus cuniculus]
Names used: PhK [Oryctolagus cuniculus]

Terashima, M.; Fujita, Y.; Togashi, Y.; Sakai, K.; De Velasco, M.A.; Tomida, S.; Nishio, K. KIAA1199 interacts with glycogen phosphorylase kinase beta-subunit (PHKB) to promote glycogen breakdown and cancer cell survival (2014), Oncotarget, 5, 7040-7050.
Organisms: Homo sapiens
Protein: PHKB (Q93100)
Natural substrates and products: 2 ATP + glycogen phosphorylase b -> 2 ADP + glycogen phosphorylase a
Substrates and products: 2 ATP + glycogen phosphorylase b -> 2 ADP + glycogen phosphorylase a (glycogen phosphorylase brain form, PYGB)
Cofactors: ATP; Calmodulin (the delta subunit)
Metals and ions: Ca2+ (required); Mg2+ (required)
Activators (+): KIAA1199 enhanced the phosphorylation of glycogen phosphorylase brain form
Function: malfunction (KIAA1199 protein silencing by siRNA results in a marked reduction in the phosphorylation of glycogen phosphorylase brain form, PYGB, by PHK); metabolism (proposed model of glycogen metabolism through the activation of PHK and PYG pathways in cancer cells with or without KIAA1199 overexpression, overview. PYG plays a central role in the mobilization of carbohydrate reserves in a wide variety of organs and tissues); physiological function (glycogen phosphorylase kinase (PHK) is a serine/threonine-specific protein kinase that phosphorylates a serine residue in glycogen phosphorylase (PYG), triggering the activation of this latter enzyme that catalyzes the phosphorolytic cleavage of the alpha-1,4 glycosidic linkages of glycogen, releasing glucose-1-phosphate as the reaction product. The glycogen phosphorylase kinase beta-subunit (PHKB) interacts with the C-terminal region of KIAA1199 protein, that is associated with cancer cell migration or invasion and a poor prognosis and with non-syndromic hearing loss. KIAA1199 protein also interacts with glycogen phosphorylase brain form (PYGB) under serum-free conditions. The interaction promotes glycogen breakdown and cancer cell survival. KIAA1199 binding protein pull down assay, overview)
Source tissue: gastric cancer cell; Hep-G2 cell; KATO-III cell; SNU-16 cell
Subunits: x * 125000, about, beta-subunit; PHK is an enzyme comprised of four subunits, of which the gamma-subunit possesses enzymatic activity that is tightly regulated by the other three regulatory subunits in response to changes in intracellular Ca2+ concentrations (sensed by the delta-subunit, calmodulin) and cAMP levels that stimulate protein kinase A to phosphorylate the alpha- and beta-subunits (PHKA and PHKB). Upon phosphorylation, these two subunits, which basically inhibit the activity of the gamma-subunit, reduce their function as gamma-inhibitors, resulting in the enzymatic activation of PHK
Molecular weight: 125000 Da
Names used: Glycogen phosphorylase kinase; PhK; PHKB

Yang, W.; Zhang, C.; Li, Y.; Jin, A.; Sun, Y.; Yang, X.; Wang, B.; Guo, W. Phosphorylase kinase beta represents a novel prognostic biomarker and inhibits malignant phenotypes of liver cancer cell (2019), Int. J. Biol. Sci., 15, 2596-2606 .
Organisms: Homo sapiens
Natural substrates and products: ATP + phosphorylase b -> ADP + phosphorylase a
Function: physiological function (the over (or high) expression of enzyme subunit PHKB greatly hinders hepatocellular carcinoma cell invasion and increases apoptosis rates. The enzyme subunit PHKB inhibits AKT and STAT3 signaling pathway activation in hepatocellular carcinoma)
Expression: down-regulated (the expression of subunit PHKB is significantly decreased in hepatocellular carcinoma tissues)
Source tissue: HCCLM-3 cell; HEP-3B cell; hepatoma cell; MHCC97-H cell; SMMC-7721 cell
Application: medicine (the low expression of enzyme subunit PHKB can serve as an independent indicator for predicting poor prognosis in hepatocellular carcinoma)
Names used: PhK; PHKB (subunit); phosphorylase kinase beta (subunit)

Rimmer, M.A.; Nadeau, O.W.; Yang, J.; Artigues, A.; Zhang, Y.; Carlson, G.M. The structure of the large regulatory alpha subunit of phosphorylase kinase examined by modeling and hydrogen-deuterium exchange (2018), Protein Sci., 27, 472-484 .
Organisms: Oryctolagus cuniculus
Natural substrates and products: ATP + phosphorylase b -> ADP + phosphorylase a
Metals and ions: Ca2+ (activates)
Activators (+): Calmodulin
Source tissue: psoas; skeletal muscle
Post-translational modification: phosphoprotein (the enzyme is activated by phosphorylation of its alpha and beta subunits)
Subunits: hexadecamer
Molecular weight: 1300000 Da (calculated from amino acid sequence)
Names used: PhK alpha (subunit)

Rimmer, M.A.; Nadeau, O.W.; Artigues, A.; Carlson, G.M. Structural characterization of the catalytic gamma and regulatory beta subunits of phosphorylase kinase in the context of the hexadecameric enzyme complex (2018), Protein Sci., 27, 485-497 .
Organisms: Oryctolagus cuniculus
Natural substrates and products: ATP + phosphorylase b -> ADP + phosphorylase a
Metals and ions: Ca2+ (activates)
Activators (+): Calmodulin
Function: metabolism (the enzyme phosphorylates and activates glycogen phosphorylase in the cascade activation of glycogenolysis)
Source tissue: skeletal muscle
Post-translational modification: phosphoprotein (the enzyme is activated by phosphorylation of Ser26 on beta subunit by cAMP-dependent protein kinase)
Subunits: hexadecamer (4 * 138400 + 4 * 125200 + 4 * 44700 + 4 * 16700, calculated from amino acid sequence)
Molecular weight: 1300000 Da (calculated from amino acid sequence)
Names used: PhK